Skeletal muscle protection in muscular dystrophy enabled by fhl2b Drer
GO-CAM causal activity model. Organism: Danio rerio.

Activities:
1. activity of fhl2b [mutant phenotype: PMID 38431640]
   is causally upstream of or within skeletal muscle tissue regeneration [mutant phenotype: PMID 38431640]

Gene products: fhl2b